# DCAF8
Organism: Homo sapiens
Identifier: Q5TAQ9
Protein name: DDB1- and CUL4-associated factor 8

Regulation collected from pathway and interaction resources:
- AR (Androgen receptor) regulates transcription of DCAF8 [HTRIdb; PMID 20610535]
- FOXP3 (Forkhead box protein P3) regulates transcription of DCAF8 [HTRIdb; PMID 20554955]
- Binding partners, no direction known: CUL4A [HINT, InnateDB; PMID 16949367, 33961781, 21145461]; DDB1 [BioGRID, DIP, HINT, HPRD, IntAct, Lit-BM-17; PMID 24500646, 19966799, 16949367, 16964240, 33961781, 35271311, 31391242, 19295130]; GTPBP3 [HPRD, SPIKE; PMID 16189514, 16713569]; MDFI [HPRD, IntAct, SPIKE; PMID 16189514, 19060904, 25416956, 16713569]

Intercellular roles and location: intracellular